An enzyme

[Reaction]
* (1) 3-devinyl-3-(1-hydroxyethyl)chlorophyllide a = chlorophyllide a + H2O
* (2) 3-deacetyl-3-(1-hydroxyethyl)bacteriochlorophyllide a = 3-deacetyl-3-vinylbacteriochlorophyllide a + H2O

[Reactions in KEGG]
* Chlorophyllide + H2O <=> 3-Hydroxyethylchlorophyllide a (R09059)
* 3-Vinylbacteriochlorophyllide a + H2O <=> 3-Hydroxyethylbacteriochlorophyllide a (R09054)

[Substrates]
* 3-devinyl-3-(1-hydroxyethyl)chlorophyllide a; 3-deacetyl-3-(1-hydroxyethyl)bacteriochlorophyllide a

[Products]
* chlorophyllide a; H2O; 3-deacetyl-3-vinylbacteriochlorophyllide a

[Pathways]
* Porphyrin metabolism (map00860)
* Biosynthesis of secondary metabolites (map01110)

This enzyme is chlorophyllide a 31-hydratase.
EC 4.2.1.165
Class: Lyases > Carbon-oxygen lyases > Hydro-lyases
Systematic name: chlorophyllide-a 31-hydro-lyase
Also called: bchF (gene name)

[Comment]
* The enzyme, together with EC 1.3.7.15, chlorophyllide-a reductase, and EC 1.1.1.396, bacteriochlorophyllide-a dehydrogenase, is involved in the conversion of chlorophyllide a to bacteriochlorophyllide a. The enzymes can act in multiple orders, resulting in the formation of different intermediates, but the final product of the cumulative action of the three enzymes is always bacteriochlorophyllide a. The enzyme catalyses the hydration of a vinyl group on ring A, converting it to a hydroxyethyl group.

[Orthologs]
* 3-vinyl bacteriochlorophyllide hydratase (bchF, K11336)

[History]
* EC 4.2.1.165 created 2016

[References]
* Pudek MR and Richards WR. A possible alternate pathway of bacteriochlorophyll biosynthesis in a mutant of Rhodopseudomonas sphaeroides. Biochemistry 14:3132-7 (1975) PMID:1080053
* Burke DH et al. bchFNBH bacteriochlorophyll synthesis genes of Rhodobacter capsulatus and identification of the third subunit of light-independent protochlorophyllide reductase in bacteria and plants. J Bacteriol 175:2414-22 (1993) PMID:8385667
* Lange C et al. Broadened Substrate Specificity of 3-Hydroxyethyl Bacteriochlorophyllide a Dehydrogenase (BchC) Indicates a New Route for the Biosynthesis of Bacteriochlorophyll a. J Biol Chem 290:19697-709 (2015) PMID:26088139
* Harada J et al. Stereochemical conversion of C3-vinyl group to 1-hydroxyethyl group in bacteriochlorophyll c by the hydratases BchF and BchV: adaptation of green sulfur bacteria to limited-light environments. Mol Microbiol 98:1184-98 (2015) PMID:26331578
